Relations of Homo sapiens UGT2B11 in Recon X, through Pathway Commons
These relations were computed from reaction records, so a cited paper may support only one of the underlying steps.

UGT2B11 catalyses a step that follows the step catalysed by CYP26B1 [PMID 8295481, 10823918, 12091498]; EPHX1 [PMID 10933884]; SLC35D1 [PMID 1339448, 1352209, 2229315, 2249376, 2627761, 3090812 and 20 more]; STS [PMID 2765556, 3988241, 7263841, 8333863, 8767510, 11861502].
UGT2B11 controls consumption of 3,3',5-triiodo-L-thyronine [PMID 7263841, 8405382]; 3,3'-diiodo-L-thyronine [PMID 7263841]; 3,5-Diiodothyronine [PMID 3988241, 7263841, 8333863]; 9-cis-retinoate [PMID 8295481]; L-thyroxine [PMID 7263841, 8405382]; N-hydroxy-MeIQx [PMID 10537291]; UDP-alpha-D-glucuronate(3-) [PMID 1339448, 1352209, 2229315, 2249376, 2627761, 3090812 and 19 more]; isotretinoin [PMID 10702251].
UGT2B11 controls production of 10-Hydroxy-octadec-12Z-enoate-9-beta-D-glucuronide [PMID 10933884]; 12-Hydroxy-13-O-D-glucuronoside-octadec-9Z-enoate [PMID 10933884]; 12-O-D-Glucuronoside-13-hydroxyoctadec-9Z-enoate [PMID 10933884]; 4-Oxo-9-cis-retinoyl-beta-glucuronide [PMID 8295481]; 9-Hydroxy-10-O-D-glucuronoside-12Z-octadecenoate [PMID 10933884]; 9-cis-retinoyl-beta-D-glucuronide [PMID 8295481]; UDP(3-) [PMID 1339448, 1352209, 2229315, 2249376, 2627761, 3090812 and 17 more]; rac-4-Hydroxy-4-O-(beta-D-glucuronide)-all-trans-retinyl acetate [PMID 10702251]; rac-5,6-Epoxy-retinoyl-beta-D-glucuronide [PMID 10702251].